A compound

Properties
- Formula: C5H12O4S2
- Exact mass: 200.0177
- Mol weight: 200.28

Reactions
- this compound + NAD+ <=> 2-Oxopropyl-CoM + NADH + H+ (R05690, EC 1.1.1.269)
- this compound <=> (S)-1,2-Epoxypropane + Coenzyme M (R05762, EC 4.4.1.23)

Name of this compound: (S)-2-Hydroxypropyl-CoM
KEGG compound C11498
Also called: (2S)-2-Hydroxypropyl-CoM

Cross-references
- PubChem: 13668
- ChEBI: 18288
- PDB-CCD: 1HS[PDBj]
- J-GLOBAL: J2.774.704C
